Reaction: NADP+ + 20alpha-Hydroxy-4-pregnen-3-one <-> H+ + NADPH + Progesterone (SABIO-RK)
Pathways: Metabolic pathways; Steroid hormone biosynthesis
KEGG Reaction: R02209
MetaNetX Reaction: MNXR147564
Rhea Reaction: 42112

Arabidopsis thaliana: With NAD(+) or NADP(+) as acceptor (EC 1.1.1), AKR4C9 (Q0PGJ6). Source: Characterization of two novel aldo-keto reductases from Arabidopsis: expression patterns, broad substrate specificity, and an open active-site structure suggest a role in toxicant metabolism following stress (PMID 19616008).
  Progesterone + H+ + NADPH => 20alpha-Hydroxy-4-pregnen-3-one + NADP+; rate law Michaelis-Menten; recombinant; pH 7, 25 °C; concentration(NADPH) 0.00015 M, kcat/Km(Progesterone) 238.3 M^-1 s^-1, Km(Progesterone) 8.5e-06 ± 1.4e-06 M, kcat 0.001833 ± 0.0001667 s^-1
Equus caballus: With NAD(+) or NADP(+) as acceptor (EC 1.1.1), AKR1C23 (Q1XAA8). Source: Human chorionic gonadotropin-dependent induction of an equine aldo-keto reductase (AKR1C23) with 20alpha-hydroxysteroid dehydrogenase activity during follicular luteinization in vivo (PMID 16720716).
  H+ + Progesterone + NADPH => 20alpha-Hydroxy-4-pregnen-3-one + NADP+; rate law Michaelis-Menten; recombinant; pH 7.5, 37 °C; concentration(Progesterone) 2.5e-07 to 0.0001 M, Km(Progesterone) 3.12e-06 M, concentration(NADPH) 0.0001 M, Vmax 1.433e-09 mol s^-1 g^-1
Homo sapiens: 20alpha-hydroxysteroid dehydrogenase (EC 1.1.1.149).
  Progesterone + NADPH + H+ => 20alpha-Hydroxy-4-pregnen-3-one + NADP+; rate law Michaelis-Menten; recombinant; pH 7, 25 °C; Km(Progesterone) 2.65e-06 ± 6.6e-07 M, concentration(Progesterone) 2.5e-06 to 5e-05 M, concentration(NADPH) 0.0002 M, kcat/Km(Progesterone) 1817 M^-1 s^-1, Vmax 1.308e-07 ± 5.833e-09 mol s^-1 g^-1, kcat 0.004833 s^-1
Homo sapiens: 20alpha-hydroxysteroid dehydrogenase (EC 1.1.1.149), AKR1C4 (P17516). Source: Selective and potent inhibitors of human 20alpha-hydroxysteroid dehydrogenase (AKR1C1) that metabolizes neurosteroids derived from progesterone (PMID 12604236).
  NADPH + H+ + Progesterone => 20alpha-Hydroxy-4-pregnen-3-one + NADP+; recombinant; pH 7, 25 °C; concentration(Progesterone) 1e-05 M, concentration(NADPH) 0.0001 M, kcat 0.0008333 s^-1
  NADP+ + 20alpha-Hydroxy-4-pregnen-3-one => Progesterone + H+ + NADPH; recombinant; pH 7, 25 °C; Km(20alpha-Hydroxy-4-pregnen-3-one) 3e-07 M, kcat/Km(20alpha-Hydroxy-4-pregnen-3-one) 1.833e+04 M^-1 s^-1, kcat 0.005667 s^-1, concentration(NADP+) 0.00025 M
Homo sapiens: 20alpha-hydroxysteroid dehydrogenase (EC 1.1.1.149), AKR1C3 (P42330). Source: Selective serotonin reuptake inhibitors directly alter activity of neurosteroidogenic enzymes (PMID 10557352).
  Progesterone + H+ + NADPH => NADP+ + 20alpha-Hydroxy-4-pregnen-3-one; tissue fetal brain; rate law Michaelis-Menten; recombinant; pH 7.3, 37 °C; Vmax 3.35e-07 ± 3e-08 mol s^-1 g^-1, concentration(NADPH) 0.002 M, Km(Progesterone) 0.0001421 ± 1.6e-07 M, Vmax/Km(Progesterone) 0.002333 l g^-1 s^-1, concentration(Progesterone) 1e-08 to 1e-05 M
  NADPH + H+ + Progesterone => 20alpha-Hydroxy-4-pregnen-3-one + NADP+; tissue fetal brain; rate law Michaelis-Menten; recombinant; pH 7.3, 37 °C; concentration(Fluoxetine) 5e-05 M, Vmax/Km(Progesterone) 0.002167 l g^-1 s^-1, Vmax 5e-07 ± 4.833e-09 mol s^-1 g^-1, Km(Progesterone) 0.000238 ± 2e-08 M, concentration(Progesterone) 1e-08 to 0.0001 M, concentration(NADPH) 0.002 M
  H+ + NADPH + Progesterone => NADP+ + 20alpha-Hydroxy-4-pregnen-3-one; tissue fetal brain; rate law Michaelis-Menten; recombinant; pH 7.3, 37 °C; Vmax/Km(Progesterone) 0.0025 l g^-1 s^-1, Km(Progesterone) 0.000121 ± 2.7e-07 M, concentration(Progesterone) 1e-08 to 0.0001 M, concentration(NADPH) 0.002 M, Vmax 3.097e-07 ± 7.333e-08 mol s^-1 g^-1, concentration(Paroxetine) 5e-05 M
  Progesterone + H+ + NADPH => NADP+ + 20alpha-Hydroxy-4-pregnen-3-one; tissue fetal brain; rate law Michaelis-Menten; recombinant; pH 7.3, 37 °C; Vmax/Km(Progesterone) 0.002333 l g^-1 s^-1, Km(Progesterone) 0.0001499 ± 3.9e-07 M, concentration(Progesterone) 1e-08 to 0.0001 M, Vmax 3.475e-07 ± 2.5e-08 mol s^-1 g^-1, concentration(NADPH) 0.002 M, concentration(Imipramine) 5e-05 M
Homo sapiens: 20alpha-hydroxysteroid dehydrogenase (EC 1.1.1.149), AKR1C3 (P42330). Source: Selective and potent inhibitors of human 20alpha-hydroxysteroid dehydrogenase (AKR1C1) that metabolizes neurosteroids derived from progesterone (PMID 12604236).
  20alpha-Hydroxy-4-pregnen-3-one + NADP+ => Progesterone + H+ + NADPH; recombinant; pH 7, 25 °C; concentration(20alpha-Hydroxy-4-pregnen-3-one) 1e-05 M, concentration(NADP+) 0.00025 M, kcat 0.0005 s^-1
Homo sapiens: 20alpha-hydroxysteroid dehydrogenase (EC 1.1.1.149), AKR1C2 (P52895). Source: Selective and potent inhibitors of human 20alpha-hydroxysteroid dehydrogenase (AKR1C1) that metabolizes neurosteroids derived from progesterone (PMID 12604236).
  Progesterone + NADPH + H+ => 20alpha-Hydroxy-4-pregnen-3-one + NADP+; recombinant; pH 7, 25 °C; kcat 0.0006667 s^-1, concentration(NADPH) 0.0001 M, concentration(Progesterone) 1e-05 M
  20alpha-Hydroxy-4-pregnen-3-one + NADP+ => Progesterone + NADPH + H+; recombinant; pH 7, 25 °C; Km(20alpha-Hydroxy-4-pregnen-3-one) 7.3e-06 M, kcat 0.002167 s^-1, concentration(NADP+) 0.00025 M, kcat/Km(20alpha-Hydroxy-4-pregnen-3-one) 333.3 M^-1 s^-1
Homo sapiens: 20alpha-hydroxysteroid dehydrogenase (EC 1.1.1.149), AKR1C1 (Q04828). Source: Human 3alpha-hydroxysteroid dehydrogenase isoforms (AKR1C1-AKR1C4) of the aldo-keto reductase superfamily: functional plasticity and tissue distribution reveals roles in the inactivation and formation of male and female sex hormones (PMID 10998348).
  NADP+ + 20alpha-Hydroxy-4-pregnen-3-one => NADPH + H+ + Progesterone; rate law Michaelis-Menten; recombinant; pH 7, 25 °C; concentration(NADP+) 0.002 M, kcat/Km(20alpha-Hydroxy-4-pregnen-3-one) 1367 M^-1 s^-1, Km(20alpha-Hydroxy-4-pregnen-3-one) 1.47e-05 ± 3.5e-06 M, Vmax 5.317e-07 ± 4.667e-08 mol s^-1 g^-1, concentration(20alpha-Hydroxy-4-pregnen-3-one) 2.5e-06 to 5e-05 M, kcat 0.02 s^-1
Homo sapiens: 20alpha-hydroxysteroid dehydrogenase (EC 1.1.1.149), AKR1C1 (Q04828). Source: Characterization of a human 20alpha-hydroxysteroid dehydrogenase (PMID 11013348).
  Progesterone + NADPH + H+ => NADP+ + 20alpha-Hydroxy-4-pregnen-3-one; tissue skin fibroblast; rate law Michaelis-Menten; recombinant; pH 7.4, 37 °C; concentration(NADPH) 0.0004 M, Km(Progesterone) 6.6e-06 M, Vmax 8.333e-19 mol/s
  NADPH + H+ + Progesterone => 20alpha-Hydroxy-4-pregnen-3-one + NADP+; tissue fibroblast; rate law Michaelis-Menten; recombinant; pH 7.4, 37 °C; Km(Progesterone) 6e-07 M, concentration(NADPH) 0.0004 M
Homo sapiens: 20alpha-hydroxysteroid dehydrogenase (EC 1.1.1.149), AKR1C1 (Q04828). Source: Selective and potent inhibitors of human 20alpha-hydroxysteroid dehydrogenase (AKR1C1) that metabolizes neurosteroids derived from progesterone (PMID 12604236).
  H+ + Progesterone + NADPH => NADP+ + 20alpha-Hydroxy-4-pregnen-3-one; recombinant; pH 7, 25 °C; Km(Progesterone) 1.3e-06 M, concentration(NADPH) 0.0001 M, kcat/Km(Progesterone) 2e+04 M^-1 s^-1, kcat 0.025 s^-1
  NADP+ + 20alpha-Hydroxy-4-pregnen-3-one => NADPH + H+ + Progesterone; recombinant; pH 7, 25 °C; Km(20alpha-Hydroxy-4-pregnen-3-one) 1.6e-05 M, kcat 0.1517 s^-1, kcat/Km(20alpha-Hydroxy-4-pregnen-3-one) 9500 M^-1 s^-1, concentration(NADP+) 0.00025 M
Homo sapiens: 20alpha-hydroxysteroid dehydrogenase (EC 1.1.1.149), AKR1C1 (Q04828). Source: An indomethacin analogue, N-(4-chlorobenzoyl)-melatonin, is a selective inhibitor of aldo-keto reductase 1C3 (type 2 3alpha-HSD, type 5 17beta-HSD, and prostaglandin F synthase), a potential target for the treatment of hormone dependent and hormone independent malignancies (PMID 17950253).
  NADPH + Progesterone + H+ => NADP+ + 20alpha-Hydroxy-4-pregnen-3-one; recombinant; pH 7, 37 °C; Km(Progesterone) 5.7e-06 ± 4e-07 M, concentration(NADPH) 0.0002 M, concentration(Progesterone) 1.5e-06 to 1.6e-05 M, kcat 0.0155 ± 0.015 s^-1, kcat/Km(Progesterone) 3500 M^-1 s^-1
Homo sapiens: 20alpha-hydroxysteroid dehydrogenase (EC 1.1.1.149), AKR1C1 (Q04828). Source: Relationship of human liver dihydrodiol dehydrogenases to hepatic bile-acid-binding protein and an oxidoreductase of human colon cells (PMID 8573067).
  20alpha-Hydroxy-4-pregnen-3-one + NADP+ => H+ + NADPH + Progesterone; tissue liver; recombinant; pH 7.4, 25 °C; Km(20alpha-Hydroxy-4-pregnen-3-one) 1.3e-05 M, kcat 0.25 s^-1, concentration(NADP+) 0.00025 M
  NADP+ + 20alpha-Hydroxy-4-pregnen-3-one => H+ + NADPH + Progesterone; tissue liver; pH 7.4, 25 °C; concentration(NADP+) 0.00025 M, Km(20alpha-Hydroxy-4-pregnen-3-one) 1.2e-05 M, kcat 0.08667 s^-1
Rattus norvegicus: estradiol 17beta-dehydrogenase (EC 1.1.1.62), Akr1c1 (Q3MHS3). Source: Molecular cloning of a novel type of rat cytoplasmic 17beta-hydroxysteroid dehydrogenase distinct from the type 5 isozyme (PMID 16788056).
  20alpha-Hydroxy-4-pregnen-3-one + NADP+ => Progesterone + H+ + NADPH; tissue liver; rate law Michaelis-Menten; recombinant; pH 7.4, 25 °C; Km(20alpha-Hydroxy-4-pregnen-3-one) 2.4e-05 M, concentration(NADP+) 0.001 M, kcat 0.1417 s^-1, kcat/Km(20alpha-Hydroxy-4-pregnen-3-one) 5833 M^-1 s^-1
Tetrahymena pyriformis: 20alpha-hydroxysteroid dehydrogenase (EC 1.1.1.149), P35430. Source: Purification and characterization of a novel dimeric 20 alpha-hydroxysteroid dehydrogenase from Tetrahymena pyriformis (PMID 8280099).
  NADPH + Progesterone + H+ => 20alpha-Hydroxy-4-pregnen-3-one + NADP+